3-oxo-(11Z)-octadecenoyl-CoA (cpd35464) in ModelSEED biochemistry

formula C39H62N7O18P3S, charge -4, mass 1041.936; SMILES CCCCCC/C=C\CCCCCCCC(=O)CC(=O)SCCNC(=O)CCNC(=O)[C@H](O)C(C)(C)COP(=O)([O-])OP(=O)([O-])OC[C@H]1O[C@@H](n2cnc3c(N)ncnc32)[C@H](O)[C@@H]1OP(=O)([O-])[O-]; InChIKey OUROWZUTGFHRJE-SAIINBSPSA-J

Synonyms: (11Z)-3-ketooctadecenoyl-CoA(4-); (11Z)-3-ketooctadecenoyl-coenzyme A(4-); (11Z)-3-oxooctadecenoyl-coenzyme A(4-); 3'-phosphonatoadenosine 5'-{3-[(3R)-3-hydroxy-4-({3-[(2-{[(11Z)-3-oxooctadec-11-enoyl]sulfanyl}ethyl)amino]-3-oxopropyl}amino)-2,2-dimethyl-4-oxobutyl] diphosphate}; 3-keto-(11Z)-octadecenoyl-CoA(4-); 3-keto-(11Z)-octadecenoyl-coenzyme A(4-); 3-oxo-(11Z)-octadecenoyl-CoA(4-); 3-oxo-(11Z)-octadecenoyl-coenzyme A(4-)

MetaCyc CPD-19160; ChEBI 76555

Formed in:
- Acetyl-CoA + 16:1-delta9-CoA <=> CoA + 3-oxo-(11Z)-octadecenoyl-CoA (rxn41078)
- H+ + Malonyl-CoA + 16:1-delta9-CoA <=> CoA + CO2 + 3-oxo-(11Z)-octadecenoyl-CoA (rxn51038)
Consumed in:
- NADH + H+ + 3-oxo-(11Z)-octadecenoyl-CoA <=> NAD + (S)-3-hydroxy-(11Z)-octadecenoyl-CoA (rxn42480)
- NADPH + H+ + 3-oxo-(11Z)-octadecenoyl-CoA <=> NADP + (R)-3-hydroxy-(11Z)-octadecenoyl-CoA (rxn51040)